Pdp1 (MGI:MGI:2685870)
Organism: Mus musculus
Type: Gene Ontology causal activity model

Other statements:
- Pdp1 (located in mitochondrion) [PMID 18614015]